Ortholog: malonate transporter and related proteins
KEGG ortholog K13936
Symbol: mdcF

Functional classification
  KEGG Orthology (KO) > Brite Hierarchies > Protein families: signaling and cellular processes > Transporters
  Transporters > Other transporters > Electrochemical potential-driven transporters

Genes in model organisms
  Escherichia coli K-12 MG1655: yfdV
  Bacillus subtilis subsp. subtilis 168: ywkB
  Pseudomonas aeruginosa PAO1: PA5466

Cross-references
  COG: COG0679
  TC: 2.A.69.3

References
  Hoenke S et al. Sequence of a gene cluster from Klebsiella pneumoniae encoding malonate decarboxylase and expression of the enzyme in Escherichia coli. Eur J Biochem 246:530-8 (1997) PMID:9208947
  Sohlenkamp C et al. Cloning and characterization of the gene for phosphatidylcholine synthase. J Biol Chem 275:18919-25 (2000) PMID:10858449
